MNXR205664: reaction in the MetaNetX namespace

Reaction: Dolichol diphosphate, human uterine homolog (MNXM726931) = ditrans,polycis-pentaprenyl diphosphate (MNXM7283)
Not balanced or not checked.
Compounds:
- Dolichol diphosphate, human uterine homolog (MNXM726931; biggM:doldp_U), C25H43O7P2, charge -3, SMILES CC(C)=CCC/C(C)=C/CC/C(C)=C/CC/C(C)=C\CCC(C)CCOP(=O)([O-])OP(=O)([O-])[O-]
- ditrans,polycis-pentaprenyl diphosphate (MNXM7283; chebi:81086), C25H44O7P2, charge 0, SMILES CC(C)=CCC/C(C)=C/CC/C(C)=C/CC/C(C)=C\CC/C(C)=C\COP(=O)(O)OP(=O)(O)O

The same reaction in each source database:
- VMH HMR_7255: 20 h + Dehydrodolichol diphosphate, human liver homolog => Dolichol diphosphate, human liver homolog
